Larocque2014 - Clostridium metabolic network reconstruction (BioModels MODEL1407050000): Reactions with no subsystem
Organism: Clostridioides difficile 630
128 reactions.

1. CD0043, CD0042, CD0041 (comp1)
   CD0043 + CD0042 + CD0041 → CD0043:CD0042:CD0041  (cytosol)

2. CD0118, CD2199, CD2198 (comp2)
   CD0118 + CD2199 + CD2198 → CD0118:CD2199:CD2198  (cytosol)

3. CD0135, CD0136, CD0137 (comp3)
   CD0135 + CD0136 + CD0137 → CD0135:CD0136:CD0137  (cytosol)

4. CD0206, CD0207, CD0208 (comp4)
   CD0206 + CD0207 + CD0208 → CD0206:CD0207:CD0208  (cytosol)

5. CD0284, CD0285 (comp5)
   CD0284 + CD0285 → CD0284:CD0285  (cytosol)

6. CD0286, CD0287, CD0288, CD0289 (comp6)
   CD0286 + CD0287 + CD0288 + CD0289 → CD0286:CD0287:CD0288:CD0289  (cytosol)

7. CD0431, CD0430 (comp7)
   CD0431 + CD0430 → CD0431:CD0430  (cytosol)

8. CD0491, CD0492, CD0493, CD0494 (comp8)
   CD0491 + CD0492 + CD0493 + CD0494 → CD0491:CD0492:CD0493:CD0494  (cytosol)

9. CD0723, acoA, acoB (comp9)
   CD0723 + acoA + acoB → CD0723:acoA:acoB  (cytosol)

10. CD0723, acoL (comp10)
   CD0723 + acoL → CD0723:acoL  (cytosol)

11. CD0728, CD0725, CD0727, CD0717, CD0724 (comp11)
   CD0728 + CD0725 + CD0727 + CD0717 + CD0724 → CD0728:CD0725:CD0727:CD0717:CD0724  (cytosol)

12. CD0728, CD0726, CD0727, CD0717, CD0724 (comp12)
   CD0728 + CD0726 + CD0727 + CD0717 + CD0724 → CD0728:CD0726:CD0727:CD0717:CD0724  (cytosol)

13. CD0863, CD0862, CD0861 (comp13)
   CD0863 + CD0862 + CD0861 → CD0863:CD0862:CD0861  (cytosol)

14. CD1000, CD1001, CD0999 (comp14)
   CD1000 + CD1001 + CD0999 → CD1000:CD1001:CD0999  (cytosol)

15. CD1074, CD1076, CD1077, CD1078 (comp15)
   CD1074 + CD1076 + CD1077 + CD1078 → CD1074:CD1076:CD1077:CD1078  (cytosol)

16. CD1083, CD2280, CD2282 (comp16)
   CD1083 + CD2280 + CD2282 → CD1083:CD2280:CD2282  (cytosol)

17. CD1386, CD1387 (comp17)
   CD1386 + CD1387 → CD1386:CD1387  (cytosol)

18. CD1483, CD1482, CD1484 (comp18)
   CD1483 + CD1482 + CD1484 → CD1483:CD1482:CD1484  (cytosol)

19. CD1587, CD1588, CD1589 (comp19)
   CD1587 + CD1588 + CD1589 → CD1587:CD1588:CD1589  (cytosol)

20. CD1904, CD2989, CD2990 (comp20)
   CD1904 + CD2989 + CD2990 → CD1904:CD2989:CD2990  (cytosol)

21. CD1979, CD1978, CD1980 (comp21)
   CD1979 + CD1978 + CD1980 → CD1979:CD1978:CD1980  (cytosol)

22. CD2077, pyrK (comp22)
   CD2077 + pyrK → CD2077:pyrK  (cytosol)

23. CD2087, pucC1, xdhC1, xdhD (comp23)
   CD2087 + pucC1 + xdhC1 + xdhD → CD2087:pucC1:xdhC1:xdhD  (cytosol)

24. CD2087, pucC1, xdhC2, xdhD (comp24)
   CD2087 + pucC1 + xdhC2 + xdhD → CD2087:pucC1:xdhC2:xdhD  (cytosol)

25. CD2087, pucC1, xdhC3, xdhD (comp25)
   CD2087 + pucC1 + xdhC3 + xdhD → CD2087:pucC1:xdhC3:xdhD  (cytosol)

26. CD2087, pucC2, xdhC1, xdhD (comp26)
   CD2087 + pucC2 + xdhC1 + xdhD → CD2087:pucC2:xdhC1:xdhD  (cytosol)

27. CD2087, pucC2, xdhC2, xdhD (comp27)
   CD2087 + pucC2 + xdhC2 + xdhD → CD2087:pucC2:xdhC2:xdhD  (cytosol)

28. CD2087, pucC2, xdhC3, xdhD (comp28)
   CD2087 + pucC2 + xdhC3 + xdhD → CD2087:pucC2:xdhC3:xdhD  (cytosol)

29. CD2087, xdhB, xdhC1, xdhD (comp29)
   CD2087 + xdhB + xdhC1 + xdhD → CD2087:xdhB:xdhC1:xdhD  (cytosol)

30. CD2087, xdhB, xdhC2, xdhD (comp30)
   CD2087 + xdhB + xdhC2 + xdhD → CD2087:xdhB:xdhC2:xdhD  (cytosol)

31. CD2087, xdhB, xdhC3, xdhD (comp31)
   CD2087 + xdhB + xdhC3 + xdhD → CD2087:xdhB:xdhC3:xdhD  (cytosol)

32. CD2327, CD2326, CD2325 (comp32)
   CD2327 + CD2326 + CD2325 → CD2327:CD2326:CD2325  (cytosol)

33. CD2332, CD2334 (comp33)
   CD2332 + CD2334 → CD2332:CD2334  (cytosol)

34. CD2512, CD2510 (comp34)
   CD2512 + CD2510 → CD2512:CD2510  (cytosol)

35. CD2566, CD2567, CD2568 (comp35)
   CD2566 + CD2567 + CD2568 → CD2566:CD2567:CD2568  (cytosol)

36. CD2875, CD2876, CD2878 (comp36)
   CD2875 + CD2876 + CD2878 → CD2875:CD2876:CD2878  (cytosol)

37. CD2975, CD2877, CD2878 (comp37)
   CD2975 + CD2877 + CD2878 → CD2975:CD2877:CD2878  (cytosol)

38. CD3015, CD3014, CD3013 (comp38)
   CD3015 + CD3014 + CD3013 → CD3015:CD3014:CD3013  (cytosol)

39. CD3027, CD3030 (comp39)
   CD3027 + CD3030 → CD3027:CD3030  (cytosol)

40. CD3030, CD3027 (comp40)
   CD3030 + CD3027 → CD3030:CD3027  (cytosol)

41. CD3058, CD3061 (comp41)
   CD3058 + CD3061 → CD3058:CD3061  (cytosol)

42. CD3080, CD3049, CD3048 (comp42)
   CD3080 + CD3049 + CD3048 → CD3080:CD3049:CD3048  (cytosol)

43. CD3080, CD3081, CD3082 (comp43)
   CD3080 + CD3081 + CD3082 → CD3080:CD3081:CD3082  (cytosol)

44. CD3101, CD3103 (comp44)
   CD3101 + CD3103 → CD3101:CD3103  (cytosol)

45. CD3179, pyrK (comp45)
   CD3179 + pyrK → CD3179:pyrK  (cytosol)

46. CD3278, CD3279, CD3277, CD3276 (comp46)
   CD3278 + CD3279 + CD3277 + CD3276 → CD3278:CD3279:CD3277:CD3276  (cytosol)

47. CD3417, CD3416, CD3415, CD3414 (comp47)
   CD3417 + CD3416 + CD3415 + CD3414 → CD3417:CD3416:CD3415:CD3414  (cytosol)

48. CD3445, CD3444, CD3443 (comp48)
   CD3445 + CD3444 + CD3443 → CD3445:CD3444:CD3443  (cytosol)

49. accA, accD, accB, accC (comp49)
   accA + accD + accB + accC → accA:accD:accB:accC  (cytosol)

50. asrA, asrB, asrC (comp50)
   asrA + asrB + asrC → asrA:asrB:asrC  (cytosol)

51. atpA, atpB, atpF, atpH, atpG, atpD, atpC, atpI, atpZ (comp51)
   atpA + atpB + atpF + atpH + atpG + atpD + atpC + atpI + atpZ → atpA:atpB:atpF:atpH:atpG:atpD:atpC:atpI:atpZ  (cytosol)

52. atpA, atpB, atpF, atpH, atpG, atpD, atpE, atpI, atpZ (comp52)
   atpA + atpB + atpF + atpH + atpG + atpD + atpE + atpI + atpZ → atpA:atpB:atpF:atpH:atpG:atpD:atpE:atpI:atpZ  (cytosol)

53. carB1, carB2, carA (comp53)
   carB1 + carB2 + carA → carB1:carB2:carA  (cytosol)

54. carB1, carB2, pyrAA2 (comp54)
   carB1 + carB2 + pyrAA2 → carB1:carB2:pyrAA2  (cytosol)

55. carB, carA (comp55)
   carB + carA → carB:carA  (cytosol)

56. carB, pyrAA2 (comp56)
   carB + pyrAA2 → carB:pyrAA2  (cytosol)

57. cbiO2, cbiO1, cbiQ, cbiN, cbiM (comp57)
   cbiO2 + cbiO1 + cbiQ + cbiN + cbiM → cbiO2:cbiO1:cbiQ:cbiN:cbiM  (cytosol)

58. cbiO, CD0326, cbiN, cbiM (comp58)
   cbiO + CD0326 + cbiN + cbiM → cbiO:CD0326:cbiN:cbiM  (cytosol)

59. celC, celB, celA (comp59)
   celC + celB + celA → celC:celB:celA  (cytosol)

60. crt1, CD0803, hbd, thlA2 (comp60)
   crt1 + CD0803 + hbd + thlA2 → crt1:CD0803:hbd:thlA2  (cytosol)

61. eutA, eutB, eutC (comp61)
   eutA + eutB + eutC → eutA:eutB:eutC  (cytosol)

62. eutB, eutC (comp62)
   eutB + eutC → eutB:eutC  (cytosol)

63. fabH, fabF, CD2577, fabZ (comp63)
   fabH + fabF + CD2577 + fabZ → fabH:fabF:CD2577:fabZ  (cytosol)

64. fabH, fabF, fabG, fabZ (comp64)
   fabH + fabF + fabG + fabZ → fabH:fabF:fabG:fabZ  (cytosol)

65. fumA, fumB (comp65)
   fumA + fumB → fumA:fumB  (cytosol)

66. gcvTPA, gcvH (comp66)
   gcvTPA + gcvH → gcvTPA:gcvH  (cytosol)

67. gcvTPA, gcvPB (comp67)
   gcvTPA + gcvPB → gcvTPA:gcvPB  (cytosol)

68. grdA, grdE, grdD (comp68)
   grdA + grdE + grdD → grdA:grdE:grdD  (cytosol)

69. grdB, grdC, grdX (comp69)
   grdB + grdC + grdX → grdB:grdC:grdX  (cytosol)

70. grdC, grdB, grdX (comp70)
   grdC + grdB + grdX → grdC:grdB:grdX  (cytosol)

71. grdD, grdA, grdX (comp71)
   grdD + grdA + grdX → grdD:grdA:grdX  (cytosol)

72. gutA, srlEa, srlEb, srlB (comp72)
   gutA + srlEa + srlEb + srlB → gutA:srlEa:srlEb:srlB  (cytosol)

73. hadI, hadB, hadC (comp73)
   hadI + hadB + hadC → hadI:hadB:hadC  (cytosol)

74. hisH, hisF (comp74)
   hisH + hisF → hisH:hisF  (cytosol)

75. hisZ, hisG (comp75)
   hisZ + hisG → hisZ:hisG  (cytosol)

76. hpdC, hpdB, hpdA (comp76)
   hpdC + hpdB + hpdA → hpdC:hpdB:hpdA  (cytosol)

77. hymA, hymB, CD3407 (comp77)
   hymA + hymB + CD3407 → hymA:hymB:CD3407  (cytosol)

78. kdpA, kdpB, kdpC (comp78)
   kdpA + kdpB + kdpC → kdpA:kdpB:kdpC  (cytosol)

79. leuC, leuD (comp79)
   leuC + leuD → leuC:leuD  (cytosol)

80. metN, metI, metQ, CD1653 (comp80)
   metN + metI + metQ + CD1653 → metN:metI:metQ:CD1653  (cytosol)

81. nrdE, nrdF (comp81)
   nrdE + nrdF → nrdE:nrdF  (cytosol)

82. ntpD, ntpB, ntpA, ntpC, ntpE, ntpF, ntpK (comp82)
   ntpD + ntpB + ntpA + ntpC + ntpE + ntpF + ntpK → ntpD:ntpB:ntpA:ntpC:ntpE:ntpF:ntpK  (cytosol)

83. opuCA, opuCC (comp83)
   opuCA + opuCC → opuCA:opuCC  (cytosol)

84. oraS, oraE (comp84)
   oraS + oraE → oraS:oraE  (cytosol)

85. ortA, ortB (comp85)
   ortA + ortB → ortA:ortB  (cytosol)

86. pabA, pabB (comp86)
   pabA + pabB → pabA:pabB  (cytosol)

87. potA, potC, potB, potD (comp87)
   potA + potC + potB + potD → potA:potC:potB:potD  (cytosol)

88. prdA, prdB (comp88)
   prdA + prdB → prdA:prdB  (cytosol)

89. prdF, prdE, prdD (comp89)
   prdF + prdE + prdD → prdF:prdE:prdD  (cytosol)

90. ptsG-A, ptsG-BC (comp90)
   ptsG-A + ptsG-BC → ptsG-A:ptsG-BC  (cytosol)

91. pyrD, pyrK (comp91)
   pyrD + pyrK → pyrD:pyrK  (cytosol)

92. pyrK, CD2077 (comp92)
   pyrK + CD2077 → pyrK:CD2077  (cytosol)

93. pyrK, CD3179 (comp93)
   pyrK + CD3179 → pyrK:CD3179  (cytosol)

94. rbsA, rbsC, rbsB (comp94)
   rbsA + rbsC + rbsB → rbsA:rbsC:rbsB  (cytosol)

95. ribH, ribE (comp95)
   ribH + ribE → ribH:ribE  (cytosol)

96. rpiB1, rpiB2 (comp96)
   rpiB1 + rpiB2 → rpiB1:rpiB2  (cytosol)

97. scoA, scoB (comp97)
   scoA + scoB → scoA:scoB  (cytosol)

98. srlA, srlEa, srlEb, srlB (comp98)
   srlA + srlEa + srlEb + srlB → srlA:srlEa:srlEb:srlB  (cytosol)

99. thiF, thiS, thiG, CD2156, thiI (comp99)
   thiF + thiS + thiG + CD2156 + thiI → thiF:thiS:thiG:CD2156:thiI  (cytosol)

100. thiF, thiS, thiG, thiH, thiI (comp100)
   thiF + thiS + thiG + thiH + thiI → thiF:thiS:thiG:thiH:thiI  (cytosol)

101. xdhA1, pucC1, xdhC1, xdhD (comp101)
   xdhA1 + pucC1 + xdhC1 + xdhD → xdhA1:pucC1:xdhC1:xdhD  (cytosol)

102. xdhA1, pucC1, xdhC2, xdhD (comp102)
   xdhA1 + pucC1 + xdhC2 + xdhD → xdhA1:pucC1:xdhC2:xdhD  (cytosol)

103. xdhA1, pucC1, xdhC3, xdhD (comp103)
   xdhA1 + pucC1 + xdhC3 + xdhD → xdhA1:pucC1:xdhC3:xdhD  (cytosol)

104. xdhA1, pucC2, xdhC1, xdhD (comp104)
   xdhA1 + pucC2 + xdhC1 + xdhD → xdhA1:pucC2:xdhC1:xdhD  (cytosol)

105. xdhA1, pucC2, xdhC2, xdhD (comp105)
   xdhA1 + pucC2 + xdhC2 + xdhD → xdhA1:pucC2:xdhC2:xdhD  (cytosol)

106. xdhA1, pucC2, xdhC3, xdhD (comp106)
   xdhA1 + pucC2 + xdhC3 + xdhD → xdhA1:pucC2:xdhC3:xdhD  (cytosol)

107. xdhA1, xdhB, xdhC1, xdhD (comp107)
   xdhA1 + xdhB + xdhC1 + xdhD → xdhA1:xdhB:xdhC1:xdhD  (cytosol)

108. xdhA1, xdhB, xdhC2, xdhD (comp108)
   xdhA1 + xdhB + xdhC2 + xdhD → xdhA1:xdhB:xdhC2:xdhD  (cytosol)

109. xdhA1, xdhB, xdhC3, xdhD (comp109)
   xdhA1 + xdhB + xdhC3 + xdhD → xdhA1:xdhB:xdhC3:xdhD  (cytosol)

110. xdhA2, pucC1, xdhC1, xdhD (comp110)
   xdhA2 + pucC1 + xdhC1 + xdhD → xdhA2:pucC1:xdhC1:xdhD  (cytosol)

111. xdhA2, pucC1, xdhC2, xdhD (comp111)
   xdhA2 + pucC1 + xdhC2 + xdhD → xdhA2:pucC1:xdhC2:xdhD  (cytosol)

112. xdhA2, pucC1, xdhC3, xdhD (comp112)
   xdhA2 + pucC1 + xdhC3 + xdhD → xdhA2:pucC1:xdhC3:xdhD  (cytosol)

113. xdhA2, pucC2, xdhC1, xdhD (comp113)
   xdhA2 + pucC2 + xdhC1 + xdhD → xdhA2:pucC2:xdhC1:xdhD  (cytosol)

114. xdhA2, pucC2, xdhC2, xdhD (comp114)
   xdhA2 + pucC2 + xdhC2 + xdhD → xdhA2:pucC2:xdhC2:xdhD  (cytosol)

115. xdhA2, pucC2, xdhC3, xdhD (comp115)
   xdhA2 + pucC2 + xdhC3 + xdhD → xdhA2:pucC2:xdhC3:xdhD  (cytosol)

116. xdhA2, xdhB, xdhC1, xdhD (comp116)
   xdhA2 + xdhB + xdhC1 + xdhD → xdhA2:xdhB:xdhC1:xdhD  (cytosol)

117. xdhA2, xdhB, xdhC2, xdhD (comp117)
   xdhA2 + xdhB + xdhC2 + xdhD → xdhA2:xdhB:xdhC2:xdhD  (cytosol)

118. xdhA2, xdhB, xdhC3, xdhD (comp118)
   xdhA2 + xdhB + xdhC3 + xdhD → xdhA2:xdhB:xdhC3:xdhD  (cytosol)

119. xdhA3, pucC1, xdhC1, xdhD (comp119)
   xdhA3 + pucC1 + xdhC1 + xdhD → xdhA3:pucC1:xdhC1:xdhD  (cytosol)

120. xdhA3, pucC1, xdhC2, xdhD (comp120)
   xdhA3 + pucC1 + xdhC2 + xdhD → xdhA3:pucC1:xdhC2:xdhD  (cytosol)

121. xdhA3, pucC1, xdhC3, xdhD (comp121)
   xdhA3 + pucC1 + xdhC3 + xdhD → xdhA3:pucC1:xdhC3:xdhD  (cytosol)

122. xdhA3, pucC2, xdhC1, xdhD (comp122)
   xdhA3 + pucC2 + xdhC1 + xdhD → xdhA3:pucC2:xdhC1:xdhD  (cytosol)

123. xdhA3, pucC2, xdhC2, xdhD (comp123)
   xdhA3 + pucC2 + xdhC2 + xdhD → xdhA3:pucC2:xdhC2:xdhD  (cytosol)

124. xdhA3, pucC2, xdhC3, xdhD (comp124)
   xdhA3 + pucC2 + xdhC3 + xdhD → xdhA3:pucC2:xdhC3:xdhD  (cytosol)

125. xdhA3, xdhB, xdhC1, xdhD (comp125)
   xdhA3 + xdhB + xdhC1 + xdhD → xdhA3:xdhB:xdhC1:xdhD  (cytosol)

126. xdhA3, xdhB, xdhC2, xdhD (comp126)
   xdhA3 + xdhB + xdhC2 + xdhD → xdhA3:xdhB:xdhC2:xdhD  (cytosol)

127. xdhA3, xdhB, xdhC3, xdhD (comp127)
   xdhA3 + xdhB + xdhC3 + xdhD → xdhA3:xdhB:xdhC3:xdhD  (cytosol)

128. xynA, xynB, xynC, xynD (comp128)
   xynA + xynB + xynC + xynD → xynA:xynB:xynC:xynD  (cytosol)